Ceramide (d14:0)
================

SwissLipids class SLM:000399805.
Abbreviation: Cer(d14:0)
Synonyms: N-acyltetradecasphinganine
Parent class: Ceramide
Formula: C15H30NO3R
SMILES: CCCCCCCCCCC[C@@H](O)[C@H](CO)NC([*])=O
ChEBI: CHEBI:82874
Lipid structures in the class: 85